A human disease entry

Genes
  PMP22 (peripheral myelin protein 22)

Pathways
  IGSF CAM signaling (hsa04517)

Networks
  IgSF CAM signaling (nt06546)

Name of this disease: Hereditary neuropathy with liability to pressure palsies
KEGG disease H01296
Category: Nervous system disease

Hereditary neuropathy with liability to pressure palsy (HNPP) is a rare autosomal dominant peripheral neuropathy characterized by compressive focal neuropathies and an underlying sensorimotor demyelinative polyneuropathy. HNPP is caused by a peripheral myelin protein (PMP22) gene deletion. PMP22 is duplicated in Charcot-Marie-Tooth disease type 1A (CMT1A). The other identified underlying genetic defects in HNPP are point mutations in PMP22 that lead to premature or delayed translation.

Classification
  Human diseases in ICD-11 classification > 08 Diseases of the nervous system > Disorders of nerve root, plexus or peripheral nerves > Hereditary neuropathy > 8C20  Hereditary motor and sensory neuropathy
  Pathway-based classification of diseases > Cellular processes > nt06546  IgSF CAM signaling

Comment
  Charcot-Marie-Tooth disease is described in H00264. [DS:H00264]

Cross-references
  ICD-11: 8C20.Y
  MeSH: C536965
  OMIM: 162500

References
  Nodera H et al. HNPP due to a novel missense mutation of the PMP22 gene. Neurology 60:1863-4 (2003) doi:10.1212/01.WNL.0000066049.13848.F2
  Kumar N et al. Phenotypic Variability Leads to Under-recognition of HNPP. J Clin Neuromuscul Dis 3:106-12 (2002) doi:10.1097/00131402-200203000-00002
